Pathway figure: Overview of arachidonic acid metabolism
Paper: Cysteinyl leukotrienes and their receptors: Bridging inflammation and colorectal cancer. Sayeh Savari, et al. World J Gastroenterol. 2014 Jan 28;20(4):968-977. PMC3921548, F1
Possible Homo sapiens genes, matched automatically to the figure's text: TES, MT-CO1, PGD, LTA, LTB

Caption: Overview of arachidonic acid metabolism. Arachidonic acid (AA) is a polyunsaturated fatty acid found in the phospholipids of cell membranes. AA is mobilized into the cytoplasm mostly by the activation of calcium-dependent cytosolic phospholipase A2 (cPLA2). Free AA in the cytosol can be enzymatically metabolized to eicosanoids through three major pathways: the cytochrome P450, cyclooxygenase (COX) and/or 5-lipoxygenase (5-LOX) pathways. In the P450 pathway, AA is metabolized to epoxyeicosatrienoic acids (EETs), hydroxyeicosatetraenoic acids (HETEs) and hydroperoxyeicosatetraenoic acids (HPETEs). In the COX pathway, AA is enzymatically converted to the intermediate prostaglandin H2 (PGH2), which is then sequentially metabolized to prostanoids, including prostaglandins (PGs), such as PGE2, PGF2, PGD2 and PGI2, and thromboxanes (TXs) such as TXA2 by specific prostaglandin and thromboxane synthases. In the LOX pathway, AA is metabolized by 12- and 15-LOX to 8-, 12- and 15-HPETE or by 5-LOX and 5-lipoxygenase activating protein (FLAP) to intermediary 5-HPETE. 5-HPETE is further processed to form leukotrienes (LTs), the first of which is the unstable leukotriene A4 (LTA4). LTA4 is subsequently converted to leukotriene B4 (LTB4) by LTA4 hydrolase or together with glutathione to leukotriene C4 (LTC4) by LTC4 synthase and glutathione-S-transferase. LTC4 is converted by ubiquitous enzymes to form leukotriene D4 (LTD4) and leukotriene E4 (LTE4). The members of the multidrug resistance-associated protein (MRP) family are efflux transporters for both PGs and LTs. The cysteinyl leukotrienes (CysLTs) LTC4, LTD4 and LTE4 act via G protein-coupled receptors CysLT1R and CysLT2R at the cell surface and induce different signaling mechanisms.
